TEX2
Organism: Homo sapiens
Identifier: Q8IWB9
Protein name: Testis-expressed protein 2

Regulation collected from pathway and interaction resources:
1. MYC (Myc proto-oncogene protein) activates TEX2 [SPIKE; PMID 17093053]
2. AR (Androgen receptor) regulates transcription of TEX2 [HTRIdb; PMID 20610535]
3. FOXP3 (Forkhead box protein P3) regulates transcription of TEX2 [HTRIdb; PMID 20554955]

Intercellular roles and location: intracellular, transmembrane
NetPath pathways: Thymic stromal lymphopoietin (TSLP)